Pathway figure: Targeted Therapeutic Approach Based on Understanding of Aberrant Molecular Pathways Leading to Leukemic Proliferation in Patients with Acute Myeloid Leukemia
Paper: Targeted Therapeutic Approach Based on Understanding of Aberrant Molecular Pathways Leading to Leukemic Proliferation in Patients with Acute Myeloid Leukemia. Moo-Kon Song, et al. Int J Mol Sci. 2021 Jun;22(11):5789. PMC8198876, F1
Automatic matches of the figure's words to Homo sapiens gene names (unchecked): SUFU, JAK2, MTOR, SMO, TET2, CD33, BAX

Caption: The molecular mechanisms of AML: Molecular dysregulation alters the expression profile of genes such as CD33, IDH1/2, FLT3, and BCL-2. The activity of gemtuzumab ozogamicin (GO) is derived from internalization of the CD33-GO complex after successful binding of the monoclonal antibody on the surface of leukemic cells, leading to apoptosis of leukemic cells. FLT3 mutations stimulate downstream signaling through JAK2/STAT5, PI3K/AKT/mTOR, and RAS/MEK/ERK. AML cells with FLT3-ITD mutations have a high genetic instability due to DNA double-strand breaks and are associated with poor clinical outcomes. Midostaurin, quizartinib, and gilteritinib effectively inhibit FLT3-ITD mutations. IDH1/2 mutation leads to reduction of α-ketoglutarate to R2-hydroxyglutarate (R2-HG) as an oncometabolite. IDH inhibitors inhibit production of R2-HG and thus block proliferation of leukemic cells. BCL-2 and MCL-1 prevent apoptosis of leukemic cells by regulating effector proteins such as BAX and BAK as cell death mediators. The native BH3-only protein venetoclax binds to BCL-2, thereby relieving the constraints on BAX/BAK activation and initiating apoptosis. The HH/GLI signaling pathway is associated with hematopoietic stem cell function. In leukemia cells, the signaling pathway is involved in resistance of AML cells to chemotherapy. Glasdegib effectively inhibits the HH/GLI signaling pathway by binding to SMO. Abbreviations: IDH, isocitrate dehydrogenase; FLT3, FMS-like tyrosine kinase 3; BCL-2, B-cell lymphoma-2; JAK2/STAT5, Janus kinase 2/signal transducer and activator of transcription 5; PI3K/AKT/mTOR, phosphoinositide 3-kinase/Akt/mechanistic target of rapamycin; RAS/MEK/ERK, rat sarcoma/rapidly accelerated fibrosarcoma/extracellular signal-regulated kinase; ITD, internal tandem duplication; HH/GLI, hedgehog/glioma-associated oncogene homolog; AML, acute myeloid leukemia.
